ModelSEED model template for human. Each reaction is followed by the functional roles that bring it into a model.

NADP + dTDP-6-deoxy-L-talose <=> NADPH + H+ + dTDP-4-oxo-L-rhamnose (rxn02002; conditional)
  requires: dTDP-6-deoxy-L-talose 4-dehydrogenase (EC 1.1.1.134)
2 S-Adenosyl-L-methionine + dTDP-3-amino-3,4,6-trideoxy-alpha-D-glucose <=> 2 S-Adenosyl-homocysteine + 2 H+ + dTDP-alpha-D-desosamine (rxn03814; conditional)
NADP + dTDP-D-fucose <=> NADPH + H+ + dTDP-4-oxo-6-deoxy-D-glucose (rxn03957; conditional)
  requires: dTDP-4-dehydro-6-deoxyglucose reductase (EC 1.1.1.266)
dTDP-4-oxo-6-deoxy-D-glucose <=> dTDP-3-oxo-6-deoxy-alpha-D-glucose (rxn03806; conditional)
dTDP-4-amino-4,6-dideoxy-D-glucose <=> NH3 + dTDP-3-oxo-4,6-dideoxy-D-glucose (rxn14293; conditional)
L-Glutamate + dTDP-3-oxo-4,6-dideoxy-D-glucose <=> 2-Oxoglutarate + dTDP-3-amino-3,4,6-trideoxy-D-glucose (rxn04288; conditional)
2-Oxoglutarate + dTDP-4-amino-4,6-dideoxy-D-glucose <=> L-Glutamate + dTDP-4-oxo-6-deoxy-D-glucose (rxn01999; conditional)
  requires: Lipopolysaccharide biosynthesis protein RffA
L-Glutamate + dTDP-3-oxo-6-deoxy-D-glucose <=> 2-Oxoglutarate + dTDP-3-amino-3,6-dideoxy-D-glucose (rxn04285; conditional)
  requires: dTDP-3-amino-3,6-dideoxy-alpha-D-glucopyranose transaminase (EC 2.6.1.89)
2 S-Adenosyl-L-methionine + dTDP-3-amino-3,6-dideoxy-D-glucose <=> 2 S-Adenosyl-homocysteine + 2 H+ + dTDP-D-mycaminose (rxn04301; conditional)
dTDP-D-angolosamine => dTDP-2,6-dideoxy-D-kanosamine (rxn15870; gapfilling)
dTDP-2,6-dideoxy-D-kanosamine => dTDP-3-oxo-2,6-dideoxy-D-glucose (rxn15869; gapfilling)
dTDP-3-oxo-2,6-dideoxy-D-glucose => 2 H+ + dTDP 1-ester with (6R)-5,6-dihydro-4-hydroxy-6-methyl-5-oxo-2H-pyran (rxn15868; gapfilling)
NADPH + H+ + dTDP 1-ester with (6R)-5,6-dihydro-4-hydroxy-6-methyl-5-oxo-2H-pyran <=> NADP + dTDP-4-oxo-2,6-dideoxy-D-allose (rxn04291; gapfilling)
dTDP-4-oxo-2,6-dideoxy-D-allose <=> dTDP-4-oxo-2,6-dideoxy-L-mannose (rxn04295; gapfilling)
NADPH + H+ + dTDP-4-oxo-2,6-dideoxy-L-mannose <=> NADP + dTDP-L-olivose (rxn04296; gapfilling)
S-Adenosyl-L-methionine + dTDP-L-olivose <=> S-Adenosyl-homocysteine + H+ + dTDP-L-oleandrose (rxn04294; gapfilling)
dTDP-4-oxo-2,3,6-trideoxy-D-glucose => dTDP-4-oxo-2,6-dideoxy-alpha-D-glucose (rxn15871; gapfilling)
NADP + dTDP-rhamnose <=> NADPH + H+ + dTDP-4-oxo-6-deoxy-D-glucose (rxn15874; gapfilling)
dTDP-4-oxo-6-deoxy-D-glucose <=> H2O + dTDP 1-ester with (6R)-5,6-dihydro-4-hydroxy-6-methyl-5-oxo-2H-pyran (rxn04290; gapfilling)
NADPH + H+ + dTDP 1-ester with (6R)-5,6-dihydro-4-hydroxy-6-methyl-5-oxo-2H-pyran <=> NADP + dTDP-4-oxo-2,6-dideoxy-D-glucose (rxn04292; gapfilling)
S-Adenosyl-L-methionine + dTDP-4-oxo-2,6-dideoxy-L-mannose <=> S-Adenosyl-homocysteine + H+ + dTDP-3-methyl-4-oxo-2,6-dideoxy-L-glucose (rxn04297; conditional)
NADPH + H+ + dTDP-3-methyl-4-oxo-2,6-dideoxy-L-glucose <=> NADP + dTDP-L-mycarose (rxn04298; gapfilling)
dTDP-4-oxo-6-deoxy-D-glucose <=> dTDP-4-oxo-6-deoxy-D-allose (rxn04299; conditional)
dTDP 1-ester with (6R)-5,6-dihydro-4-hydroxy-6-methyl-5-oxo-2H-pyran <=> dTDP 1-ester with (6S)-5,6-dihydro-4-hydroxy-6-methyl-5-oxo-2H-pyran (rxn04302; gapfilling)
dTDP-4-oxo-2,6-dideoxy-L-mannose <=> dTDP 1-ester with 2,6-dideoxy-L-erythro-hexopyranos-3-ulose (rxn14295; conditional)
NADPH + H+ + dTDP-3-methyl-4-oxo-2,6-dideoxy-L-glucose <=> NADP + dTDP-beta-L-mycarose (rxn14389; gapfilling)
dTDP-4-oxo-2,6-dideoxy-L-mannose => 2 H+ + dTDP 1-ester with (6S)-5,6-dihydro-4-hydroxy-6-methyl-5-oxo-2H-pyran (rxn15758; gapfilling)
L-Glutamate + dTDP-4-oxo-2,3,6-trideoxy-D-glucose <=> 2-Oxoglutarate + dTDP-4-amino-2,3,4,6-tetradeoxy-D-glucose (rxn15872; gapfilling)
2 S-Adenosyl-L-methionine + dTDP-4-amino-2,3,4,6-tetradeoxy-D-glucose => 2 S-Adenosyl-homocysteine + 2 H+ + dTDP-D-forosamine (rxn15873; gapfilling)

These steps belong to the pathway Polyketide sugar unit biosynthesis.